Curated chemical-gene interactions, Comparative Toxicogenomics Database
Organism: Homo sapiens

The compound results in increased activity of protein:
- CASP3, CASP7, CASP9 (PMID 25684395)

The compound results in increased expression of protein:
- NFKBIA (PMID 23499788)

The compound results in increased cleavage of protein:
- PARP1 (PMID 23499788)

Effects on cell and tissue processes:
- benzyloxycarbonyl-valyl-alanyl-aspartic acid analog inhibits the reaction [the compound results in increased apoptotic process], in Esophagus, Cell Line, Tumor (PMID 25684395)
- the compound results in increased apoptotic process, in Esophagus, Cell Line, Tumor (PMID 25684395)
- the compound results in increased cell death, in Colon, Epithelial Cells, Cell Line, Tumor (PMID 24518829)
- LCN2 inhibits the reaction [the compound results in increased cell death], in Colon, Epithelial Cells, Cell Line, Tumor (PMID 24518829)
- Nocodazole inhibits the reaction [the compound results in increased cell death], in Colon, Epithelial Cells, Cell Line, Tumor (PMID 24518829)
- benzoylcarbonyl-aspartyl-glutamyl-valyl-aspartyl-fluoromethyl ketone inhibits the reaction [the compound results in decreased cell population proliferation], in Esophagus, Cell Line, Tumor (PMID 25684395)
- benzyloxycarbonyl-leucyl-glutamyl-histidyl-aspartic acid fluoromethyl ketone inhibits the reaction [the compound results in decreased cell population proliferation], in Esophagus, Cell Line, Tumor (PMID 25684395)
- the compound affects cell population proliferation, in Stomach, Epithelial Cells, Cell Line (PMID 25684395)
- the compound results in decreased cell population proliferation, in Esophagus, Cell Line, Tumor (PMID 25684395)
- the compound results in decreased cell population proliferation, in MCF-7 Cells (PMID 23499788)
- the compound results in decreased cell population proliferation, in Breast, Cell Line, Tumor (PMID 23499788)
- the compound results in increased protein ubiquitination, in MCF-7 Cells (PMID 23499788)
- the compound results in increased protein ubiquitination, in Breast, Cell Line, Tumor (PMID 23499788)
- Acetylcysteine inhibits the reaction [the compound results in increased reactive oxygen species metabolic process], in Esophagus, Cell Line, Tumor (PMID 25684395)
- the compound results in increased reactive oxygen species metabolic process, in Esophagus, Cell Line, Tumor (PMID 25684395)
- the compound affects regulation of mitochondrial membrane potential, in Esophagus, Cell Line, Tumor (PMID 25684395)

Compound: Cadmium Compounds (MeSH D019187)
